Pathway: tricarboxylic acid cycle
Organism: Leifsonia xyli subsp. xyli (strain CTCB07)

Class: Carbohydrate metabolism

Sub-pathway: oxaloacetate from (S)-malate (quinone route)
Step 1 of 1: Probable malate:quinone oxidoreductase, gene mqo (Lxx03470), UniProt Q6AGY2, EC 1.1.5.4
  (S)-malate + a quinone = a quinol + oxaloacetate [RHEA:46012]
  Cofactors: FAD
  Evidence for the pathway: by sequence model

Sub-pathway: succinate from succinyl-CoA (ligase route)
Step 1 of 1: Succinate--CoA ligase [ADP-forming] subunit beta, gene sucC (Lxx19720), UniProt Q6AD57, EC 6.2.1.5
  succinyl-CoA + ADP + phosphate => succinate + ATP + CoA [RHEA:17661]
  succinyl-CoA + GDP + phosphate => GTP + succinate + CoA [RHEA:22120]
  Cofactors: Mg(2+)
  Function: Succinyl-CoA synthetase functions in the citric acid cycle (TCA), coupling the hydrolysis of succinyl-CoA to the synthesis of either ATP or GTP and thus represents the only step of substrate-level phosphorylation in the TCA. The beta subunit provides nucleotide specificity of the enzyme and binds the substrate succinate, while the binding sites for coenzyme A and phosphate are found in the alpha subunit.
  Evidence for the pathway: by sequence model
